ZNF81: pathway-derived functional interactions
Reactome functional interaction network. Organism: Homo sapiens.

- ZNF81 is acted on by [expression control] YY1.